Organisms with evidence: Streptomyces virginiae, Streptomyces coelicolor A3(2)
Source: MetaCyc
The source copy stores no step order; order and directions below are inferred from shared metabolites.

Steps:
1. a medium-chain 3-oxoacyl-[acp] + glycerone phosphate => a 2-oxo-3-(phosphooxy)propyl 3-oxoalkanoate + a soluble holo-[acyl-carrier protein] (EC 2.3.1.277)
   enzyme: 2-oxo-3-(phosphooxy)propyl 3-oxoalkanoate synthase [Streptomyces virginiae], encoded by barX (O24738)
   enzyme: 2-oxo-3-(phosphooxy)propyl 3-oxoalkanoate synthase [Streptomyces coelicolor], encoded by scbA (SCO6266)
2. a 2-oxo-3-(phosphooxy)propyl 3-oxoalkanoate => a (4-alkanoyl-5-oxo-2H-furan-3-yl)methyl phosphate + H2O (spontaneous)
3. a (4-alkanoyl-5-oxo-2H-furan-3-yl)methyl phosphate + NADPH + H+ => a [(3S)-4-alkanoyl-5-oxooxolan-3-yl]methyl phosphate + NADP+ (EC 1.3.1.113)
   enzyme: [4-alkanoyl-5-oxo-2H-furan-3-yl]methyl phosphate reductase [Streptomyces coelicolor], encoded by scbC (Q9RKS7)
4. a [(3S)-4-alkanoyl-5-oxooxolan-3-yl]methyl phosphate + H2O => an A-factor type γ-butyrolactone + phosphate (EC 3.1.3.-)
   no enzyme is linked to this step in the database
5. an A-factor type γ-butyrolactone + NADPH + H+ => an IM-2 type γ-butyrolactone + NADP+ (EC 1.1.1.eb)
   enzyme: A-factor type γ-butyrolactone 6-reductase (6R-forming) [Streptomyces coelicolor], encoded by scbB (Q9RKS8)

Genes (4): barX, scbA, scbC, scbB

Pathway name: IM-2 type γ-butyrolactones biosynthesis

Identifier: PWY-7882
Synonyms: IM-2 type γ-butyrolactones biosynthesis
Pathway class: γ-butyrolactone biosynthesis
Expected taxonomic range: Actinomycetia
